Text mining of the figure suggests these Homo sapiens genes: CTRL, LIF, STAT3

Caption: Astrocytes morpho-functional alterations in ADLD phenotype. In control astrocytes LIF pathway is active and involved in several physiological activities, in contrast with the morphological and signaling alterations highlighted in the ADLD model. In ADLD astrocytes, Lamin B1 accumulation causes alteration in the nuclear shape and impairment in Stat3 and PI3K/Akt axes associated to the activation of the PKC pathway: the structural suffering and the reduced support activity of astrocytes to oligodendrocytes determine alterations possibly involved in demyelination. Image created with Biorender.com
Paper: Cell signaling pathways in autosomal-dominant leukodystrophy (ADLD): the intriguing role of the astrocytes. Stefano Ratti, et al. Cell Mol Life Sci. 2021;78(6):2781-2795. PMC8004488, Fig. 8
Pathway figure: Astrocytes morpho-functional alterations in ADLD phenotype
